CER1: pathway-derived functional interactions
Reactome functional interaction network. Organism: Homo sapiens.

CER1 inhibits (-) [inhibition, same complex, shared input] NODAL.
CER1 inhibits (-) [inhibition] ACVR1B, ACVR1C, ACVR2A, ACVR2B, CFC1, CRIPTO, GDF1, WNT1, WNT10A, WNT10B, WNT11, WNT16, WNT2, WNT2B, WNT3, WNT3A, WNT4, WNT5A, WNT5B, WNT6, WNT7A, WNT7B, WNT8A, WNT8B, WNT9A, WNT9B.
CER1 is functionally linked, without direction, to [same complex, shared input] BMP2, BMP4.
CER1 is functionally linked, without direction, to [same reaction] LEFTY1, LEFTY2, SFRP4.
CER1 is functionally linked, without direction, to [shared input] BAMBI, BMPR1A, BMPR1B, BMPR2, HJV, RGMA, RGMB.